hsp-16.11 (WB:WBGene00002017)
GO-CAM causal activity model. Organism: Caenorhabditis elegans.

Annotated activities:
- hsp-16.1 acts in endoplasmic reticulum unfolded protein response [PMID 12186849]